cortactin-binding protein 2
KEGG ortholog K27968
Symbol: CTTNBP2

[Functional classification]
KEGG Orthology (KO) > Brite Hierarchies > Protein families: metabolism > Protein phosphatases and associated proteins
Protein phosphatases and associated proteins > Protein serine/threonine phosphatases > Phosphoprotein phosphatases (PPPs) > Protein phosphatase-2 (PP2A) > Other PP2-interacting proteins

[Genes in model organisms]
Homo sapiens (human): CTTNBP2
Mus musculus (house mouse): Cttnbp2
Rattus norvegicus (rat): Cttnbp2
Danio rerio (zebrafish): cttnbp2

[Cross-references]
GO: 0017124 0051721

[References]
Cheung J et al. Identification of the human cortactin-binding protein-2 gene from the autism candidate region at 7q31. Genomics 78:7-11 (2001) doi:10.1006/geno.2001.6651
Goudreault M et al. A PP2A phosphatase high density interaction network identifies a novel striatin-interacting phosphatase and kinase complex linked to the cerebral  cavernous malformation 3 (CCM3) protein. Mol Cell Proteomics 8:157-71 (2009) doi:10.1074/mcp.M800266-MCP200
